Type: synthetic organic

Targets:
mitogen-activated protein kinase 1 [MAPK1] (inhibitor, inhibition; pIC50 9.5; human; PMID 25977981)
mitogen-activated protein kinase 3 [MAPK3] (inhibitor, inhibition; pIC50 9.5; human; PMID 25977981)

Ligand: ulixertinib